Caption: General signalling responses during plant interactions with symbionts and pathogens. Rhizobia and AM fungi produce signals (Nod factor for Rhizobia and Myc factor for AM fungi) that are perceived by the plant’s cognate receptor(s). These signals activate downstream responses via a common symbiosis (SYM) pathway (grey box). The CCamK may be differentially perceiving or transmitting the calcium signal, leading to activation of rhizobia and AM specific transcription factors and subsequent downstream responses. For more details of AM and rhizobial symbioses, refer to the recent reviews of Parneske (2008) and . Plant pathogens are also perceived by the plant by receptors and during incompatible interactions, they trigger many downstream responses, including the production of defence signalling hormones such as ET, SA and JA. Interestingly, certain rhizobia and Nod factors can negatively regulate production or accumulation of these hormones (; ). ET, SA and JA negatively regulateCa2+ spiking and other Nod factor induced responses (). Auxin and cytokinin signalling pathways can be manipulated by certain pathogens to facilitate infection processes. They also regulate nodule specific transcription factors and are required for nodule organogenesis (; ). AM, arbuscular mycorrhiza; LRR-RLK, leucine rich repeat receptor-like kinase; CCamK, calcium-calmodulin dependent protein kinase; ET, ethylene; JA, jasmonic acid; SA, salicylic acid; PPA, pre-penetration apparatus; TF, transcription factors.
Paper: Plants versus pathogens: an evolutionary arms race. Jonathan P. Anderson, et al. Funct Plant Biol. ;37(6):499-512. PMC3131095, F3
Pathway figure: General signalling responses during plant interactions with symbionts and pathogens
